Conceivable mechanistic pathways leading from isocyanide complex 2 to oxalimidamide complex 3
PMC12406152
